MNXR102922: Phospholipid: diacylglycerol acyltransferase (18:1(11Z))

Reaction: 1,2-Diacyl-sn-glycerol (1-octadecanoyl,2-(9Z)-octadecenoyl, 18:0/18:1(9Z)) + 1-(11Z)-octadecenoyl,2-(11Z)-octadecenoyl-sn-glycerol 3-phosphate = Triacylglycerol (18:0/18:1(9Z)/18:1(11Z)) + 1-(11E-octadecenoyl)-sn-glycero-3-phosphate
Not balanced or not checked.
Compounds:
- 1,2-Diacyl-sn-glycerol (1-octadecanoyl,2-(9Z)-octadecenoyl, 18:0/18:1(9Z)) (MNXM145575; biggM:12dgr1801819Z)
- 1-(11Z)-octadecenoyl,2-(11Z)-octadecenoyl-sn-glycerol 3-phosphate (MNXM145833; biggM:pa18111Z18111Z)
- Triacylglycerol (18:0/18:1(9Z)/18:1(11Z)) (MNXM728761; biggM:tag1801819Z18111Z)
- 1-(11E-octadecenoyl)-sn-glycero-3-phosphate (MNXM732145; slm:000020617), C21H39O7P, charge -2, SMILES CCCCCC/C=C/CCCCCCCCCC(=O)OC[C@@H](O)COP(=O)([O-])[O-]

The same reaction in each source database:
- BiGG PLDAGAT1801819Z18111Z2 (Phospholipid: diacylglycerol acyltransferase (18:1(11Z))): 1-octadec-11-enoyl-sn-glycerol 3-phosphate + Triacylglycerol (18:0/18:1(9Z)/18:1(11Z)) = 1,2-Diacyl-sn-glycerol (1-octadecanoyl,2-(9Z)-octadecenoyl, 18:0/18:1(9Z)) + 1-(11Z)-octadecenoyl,2-(11Z)-octadecenoyl-sn-glycerol 3-phosphate
